two-component system, LuxR family, response regulator FixJ
KEGG ortholog K14987
Symbol: fixJ

[Pathways]
  Two-component system (map02020)

[Functional classification]
  KEGG Orthology (KO) > Brite Hierarchies > Protein families: signaling and cellular processes > Two-component system
  Two-component system > LuxR family > FixL-FixJ (nitrogen fixation)

[Cross-references]
  COG: COG4566
  GO: 0000156

[References]
  Bobik C et al. FixJ: a major regulator of the oxygen limitation response and late symbiotic functions of Sinorhizobium meliloti. J Bacteriol 188:4890-902 (2006) doi:10.1128/JB.00251-06
  Reyrat JM et al. Oxygen-regulated in vitro transcription of Rhizobium meliloti nifA and fixK genes. J Bacteriol 175:6867-72 (1993) PMID:8226629
